Reaction: Reduced glutathione + (-)-anti-BPDE <-> Glutathione conjugate of (-)-anti-BPDE (SABIO-RK)

Homo sapiens: glutathione transferase (EC 2.5.1.18), GSTA1 (P08263). Source: Structural basis for catalytic differences between alpha class human glutathione transferases hGSTA1-1 and hGSTA2-2 for glutathione conjugation of environmental carcinogen benzo[a]pyrene-7,8-diol-9,10-epoxide (PMID 15274625).
  - Reduced glutathione + (-)-anti-BPDE => Glutathione conjugate of (-)-anti-BPDE; recombinant; pH 7.5, 37 °C; Km((-)-anti-BPDE) 4.6e-05 ± 1.7e-05 M, Vmax 3.833e-07 ± 5e-08 mol s^-1 g^-1, concentration((-)-anti-BPDE) 1e-05 to 0.00012 M, concentration(unknown compound) 0.02 mg/ml, kcat/Km((-)-anti-BPDE) 410 ± 100 M^-1 s^-1, concentration(Reduced glutathione) 0.002 M, kcat 0.019 ± 0.002 s^-1
Homo sapiens: glutathione transferase (EC 2.5.1.18), GSTA2 (P09210). Source: Structural basis for catalytic differences between alpha class human glutathione transferases hGSTA1-1 and hGSTA2-2 for glutathione conjugation of environmental carcinogen benzo[a]pyrene-7,8-diol-9,10-epoxide (PMID 15274625).
  - Reduced glutathione + (-)-anti-BPDE => Glutathione conjugate of (-)-anti-BPDE
  - (-)-anti-BPDE + Reduced glutathione => Glutathione conjugate of (-)-anti-BPDE
  - (-)-anti-BPDE + Reduced glutathione => Glutathione conjugate of (-)-anti-BPDE; recombinant; pH 7.5, 37 °C; Km((-)-anti-BPDE) 0.000123 ± 3.9e-05 M, concentration(unknown compound) 0.04 mg/ml, Vmax 4.333e-07 ± 8.333e-08 mol s^-1 g^-1, concentration(Reduced glutathione) 0.002 M, kcat 0.021 ± 0.004 s^-1, kcat/Km((-)-anti-BPDE) 180 ± 20 M^-1 s^-1, concentration((-)-anti-BPDE) 1e-05 to 0.00012 M